Reaction: sulfite:quinone oxidoreductase
KEGG reaction R11487

Equation:
Sulfite + Quinone + H2O <=> Sulfate + Hydroquinone

Compounds:
- H2O (C00001, H2O)
- Sulfate (C00059, H2SO4)
- Sulfite (C00094, H2SO3)
- Quinone (C15602)
- Hydroquinone (C15603)

Substrate-product pairs:
- Sulfate / Sulfite (RC00168)

Pathways:
- Sulfur metabolism (map00920)
- Metabolic pathways (map01100)
- Microbial metabolism in diverse environments (map01120)

Enzymes:
- sulfite dehydrogenase (quinone) (EC 1.8.5.6)

Orthologs:
- sulfite dehydrogenase (quinone) subunit SoeA (soeA, K21307)
- sulfite dehydrogenase (quinone) subunit SoeB (soeB, K21308)
- sulfite dehydrogenase (quinone) subunit SoeC (soeC, K21309)

Cross-references:
- RHEA: 50763
